Pathway figure: Biological Activity of 3-O-Acetyl-11-keto-Beta-Boswellic Acid in Nervous System Diseases
Paper: The Biological Activity of 3-O-Acetyl-11-keto-β-Boswellic Acid in Nervous System Diseases. Yuqing Gong, et al. Neuromolecular Med. 2022 Mar 18 ;24(4):374-384. PMC8931781, F3
Possible Homo sapiens genes, matched automatically to the figure's text: GABPA, NFE2L2, KEAP1, HMOX1, HBA1, HBA2, HBB, HBD, HBE1, HBG1, HBG2, HBM, HBQ1, HBZ, TNF, GJA1

Caption: The regulatory action of AKBA on the Nrf2/HO-1 signaling pathway. 1. HO-1 catalyzes the degradation of hemoglobin to carbon monoxide, free ferrous iron and biliverdin, subsequently degrading biliverdin to bilirubin (Fig. 3.①); these products are considered to have an important role in anti-oxidation and anti-inflammation. 2. HO-1 inhibits the production of Cx43 (Fig. 3.②) and TNF-α (Fig. 3.③) to reduce the inflammatory response. 3. ROS is one of the major leading factors in the development and progression of many cerebrovascular and neurodegenerative diseases, HO-1 inhibits ROS (Fig. 3.④)
